# Ornithine decarboxylase antizyme (gene OAZ1, UniProt Q56K12, BMDBP01140)

Organism: Bos taurus
Type: enzyme
General function: Involved in ornithine decarboxylase inhibitor activity
Specific function: Ornithine decarboxylase (ODC) antizyme protein that negatively regulates ODC activity and intracellular polyamine biosynthesis and uptake in response to increased intracellular polyamine levels. Binds to ODC monomers, inhibiting the assembly of the functional ODC homodimer, and targets the monomers for ubiquitin-independent proteolytic destruction by the 26S proteasome. Triggers ODC degradation by inducing the exposure of a cryptic proteasome-interacting surface of ODC. Stabilizes AZIN2 by interfering with its ubiquitination. Also inhibits cellular uptake of polyamines by inactivating the polyamine uptake transporter. SMAD1/OAZ1/PSMB4 complex mediates the degradation of the CREBBP/EP300 repressor SNIP1. Involved in the translocation of AZIN2 from ER-Golgi intermediate compartment (ERGIC) to the cytosol.

## Associated metabolites
Ornithine; D-Ornithine